Reaction: bromoxynil,NADPH:oxygen oxidoreductase
KEGG reaction R07779

[Equation]
Bromoxynil + 2 NADPH + 2 H+ + Oxygen <=> 2,6-Dibromohydroquinone + 2 NADP+ + Hydrogen cyanide + H2O

[Compounds]
* H2O (C00001, H2O)
* NADPH (C00005, C21H30N7O17P3)
* NADP+ (C00006, C21H29N7O17P3)
* Oxygen (C00007, O2)
* H+ (C00080, H)
* Hydrogen cyanide (C01326, CHN)
* Bromoxynil (C04178, C7H3Br2NO)
* 2,6-Dibromohydroquinone (C16248, C6H4Br2O2)

[Substrate-product pairs]
* NADPH / NADP+ (RC00001)
* Bromoxynil / 2,6-Dibromohydroquinone (RC01932)

[Pathways]
* Fluorobenzoate degradation (map00364)
* Microbial metabolism in diverse environments (map01120)

[Enzymes]
* pentachlorophenol monooxygenase (EC 1.14.13.50)

[Orthologs]
* pentachlorophenol monooxygenase (pcpB, K03391)
